Action of antimicrobials and antimicrobial resistance

Organism: Homo sapiens
Source: Reactome R-HSA-9638737

Part of: Infection with Enterobacteria
Sub-pathways:
- Action of antimicrobials
- Antimicrobial resistance

This pathway combines the Action of antimicrobials and Antimicrobial resistance pathways.
References, PMID: 36009947, 30555448, 17490428, 11901475, 24598086, 27481773

Members (sub-pathways included) (0): 
Escherichia coli K-12 genes: acrA, acrB, emrE, gdx, gyrA, gyrB, macA, macB, mdfA, mdtE, mdtF, mrcB, tolC
Klebsiella pneumoniae genes: KPC-2, U33121, armA, bla, blaSHV-12, rmtB, rmtC, rmtD, rmtF, rmtG, rmtH
Escherichia coli genes: AAC(6')-Ib, bla, oqxA, pef, qnr, rrsA, tetA, tetB